MNXR159305: 2-lysophosphatidylcholine O-acyl transferase (18:1(9Z)/20:4(8Z,11Z,14Z,17Z))

Reaction: 1-18:1(9Z)-2-lysophosphatidylcholine (MNXM1091652) + (8Z,11Z,14Z,17Z)-eicosatetraenoyl-CoA (MNXM1092947) = Phosphatidylcholine(18:1(9Z)/20:4(8Z,11Z,14Z,17Z)) (MNXM1093770) + CoA (MNXM727276)
Not balanced or not checked.
Compounds:
- 1-18:1(9Z)-2-lysophosphatidylcholine (MNXM1091652; biggM:1agpc181)
- (8Z,11Z,14Z,17Z)-eicosatetraenoyl-CoA (MNXM1092947; biggM:eicos8111417coa)
- Phosphatidylcholine(18:1(9Z)/20:4(8Z,11Z,14Z,17Z)) (MNXM1093770; biggM:pc1819Z203n3)
- CoA (MNXM727276; chebi:57287), C21H32N7O16P3S, charge -4, SMILES CC(C)(COP(=O)([O-])OP(=O)([O-])OC[C@H]1O[C@@H](N2C=NC3=C2N=CN=C3N)[C@H](O)[C@@H]1OP(=O)([O-])[O-])[C@@H](O)C(=O)NCCC(=O)NCCS

The same reaction in each source database:
- BiGG LPCAT_OLE_ETA_sn2_c (2-lysophosphatidylcholine O-acyl transferase (18:1(9Z)/20:4(8Z,11Z,14Z,17Z))): Coenzyme A + Phosphatidylcholine(18:1(9Z)/20:4(8Z,11Z,14Z,17Z)) = 1-18:1(9Z)-2-lysophosphatidylcholine + (8Z,11Z,14Z,17Z)-eicosatetraenoyl-CoA
